Organism: Homo sapiens
Category: Drug Action

## Compounds and other labels in the diagram
Nilotinib

Pathway: Nilotinib Drug Metabolism Action Pathway (PW145603)